Reaction: NADH + galactarate + 2 H(+) = beta-D-galacturonate + NAD(+) + H2O
Mass and charge balanced.
Compounds:
- NADH (MNXM10; chebi:57945), C21H27N7O14P2, charge -2, SMILES NC(=O)C1=CN([C@@H]2O[C@H](COP(=O)([O-])OP(=O)([O-])OC[C@H]3O[C@@H](N4C=NC5=C4N=CN=C5N)[C@H](O)[C@@H]3O)[C@@H](O)[C@H]2O)C=CC1
- galactarate (MNXM1107694; chebi:16537), C6H8O8, charge -2, SMILES O=C([O-])[C@@H](O)[C@H](O)[C@H](O)[C@@H](O)C(=O)[O-]
- H(+) (MNXM1; mnx:PROTON), H, charge 1, SMILES [H+]
- beta-D-galacturonate (MNXM1106181; chebi:85312), C6H9O7, charge -1, SMILES O=C([O-])[C@H]1O[C@@H](O)[C@H](O)[C@@H](O)[C@H]1O
- NAD(+) (MNXM8; chebi:57540), C21H26N7O14P2, charge -1, SMILES NC(=O)C1=CC=C[N+]([C@@H]2O[C@H](COP(=O)([O-])OP(=O)([O-])OC[C@H]3O[C@@H](N4C=NC5=C4N=CN=C5N)[C@H](O)[C@@H]3O)[C@@H](O)[C@H]2O)=C1
- H2O (WATER; mnx:WATER), H2O, charge 0, SMILES [H]O[H]

The same reaction in each source database:
- KEGG: D-Galacturonate + NAD+ + H2O <=> D-Galactarate + NADH + H+
- ModelSEED: H2O + NAD + D-Galacturonate = NADH + 2 H+ + D-Mucic acid
- ModelSEED: H2O + NAD + galacturonate = NADH + 2 H+ + D-Mucic acid

Names: D-galacturonate:NAD+ 1-oxidoreductase; R01981; uronate dehydrogenase; uronate: NAD-oxidoreductase; uronate:NAD+ 1-oxidoreductase; uronic acid dehydrogenase; uronate:NAD+ 1-oxidoreductase;; rxn685_v; rxn685_p; rxn685_m
EC numbers: 1.1.1.203 (uronate dehydrogenase)
Source identifiers: KEGG R01981, ModelSEED rxn01456, ModelSEED rxn15291, ModelSEED rxn32867, ModelSEED rxn32893, ModelSEED rxn32896
MetaNetX MNXR107259
